One subsystem of sintGEM, a genome-scale metabolic model of Sungouiella intermedia: 46 reactions and 29 genes.

reaction | equation | compartment | EC | gene rule | PMID
4-hydroxy-L-threonine synthase | 4-(phosphonooxy)-L-threonine + H2O -> 4-hydroxy-L-threonine + phosphate | cytoplasm | 4.2.3.1 | YCR053W [Seq_2531] | 8082795
alanine glyoxylate aminotransferase | glyoxylate + L-alanine -> L-glycine + pyruvate | cytoplasm | 2.6.1.44 | YFL030W [Seq_3693] | -
glycine hydroxymethyltransferase | L-serine + THF <-> 5,10-methylenetetrahydrofolate + H2O + L-glycine | cytoplasm | 2.1.2.1 | YBR263W [Seq_1741] or YBR263W [Seq_2799] | 8852837
aspartate kinase | ATP + L-aspartate -> 4-phospho-L-aspartate + ADP | cytoplasm | 2.7.2.4 | YER052C [Seq_3051] | 9315655
aspartate-semialdehyde dehydrogenase | 4-phospho-L-aspartate + H+ + NADPH -> L-aspartate 4-semialdehyde + NADP(+) + phosphate | cytoplasm | 1.2.1.11 | YDR158W [Seq_3667] | 2570346
homoserine dehydrogenase (NADH) | H+ + L-aspartate 4-semialdehyde + NADH -> L-homoserine + NAD | cytoplasm | 1.1.1.3 | YJR139C [Seq_3087] | 8500624, 11341914
homoserine kinase | ATP + L-homoserine -> ADP + H+ + O-phospho-L-homoserine | cytoplasm | 2.7.1.39 | YHR025W [Seq_2975] | 8973190
threonine synthase | H2O + O-phospho-L-homoserine -> L-threonine + phosphate | cytoplasm | 4.2.3.1 | YCR053W [Seq_2531] | 8082795
L-threonine deaminase | L-threonine -> 2-oxobutanoate + ammonium | cytoplasm | 4.3.1.17, 4.3.1.19 | YCL064C [Seq_4516] or YCL064C [Seq_5112] | 1628804
threonine aldolase | L-threonine -> acetaldehyde + L-glycine | cytoplasm | 4.1.2.48 | YEL046C [Seq_288] or YEL046C [Seq_4744] | 9151955
homoserine dehydrogenase (NADP) | H+ + L-aspartate 4-semialdehyde + NADPH -> L-homoserine + NADP(+) | cytoplasm | 1.1.1.3 | YJR139C [Seq_3087] | 8500624
L-allo-threonine dehydrogenase | L-allothreonine + NADP(+) <-> H+ + L-2-amino-3-oxobutanoate + NADPH | cytoplasm | 1.1.1.381 | YMR226C [Seq_2272] or YMR226C [Seq_4282] | 12535615
L-serine dehydrogenase | L-serine + NADP(+) -> H+ + L-alpha-formylglycine + NADPH | cytoplasm | 1.1.1.381 | YMR226C [Seq_2272] or YMR226C [Seq_4282] | 12535615
diphosphoglyceromutase | 1,3-bisphospho-D-glycerate <-> 2,3-bisphospho-D-glyceric acid + H+ | cytoplasm | 5.4.2.11 | YKL152C [Seq_4962] | 6313356
glycine hydroxymethyltransferase | L-serine + THF <-> 5,10-methylenetetrahydrofolate + H2O + L-glycine | mitochondrion | 2.1.2.1 | YBR263W [Seq_1741] or YBR263W [Seq_2799] | 22672422, 8852837
5-aminolevulinate synthase | H+ + L-glycine + succinyl-CoA -> 5-aminolevulinate + CO2 + CoA | mitochondrion | 2.3.1.37 | YDR232W [Seq_4297] | -
glycine cleavage system | L-glycine + NAD + THF -> 5,10-methylenetetrahydrofolate + ammonium + CO2 + NADH | mitochondrion | 1.4.4.2, 1.8.1.4, 2.1.2.10 | YAL044C [Seq_3000] and YDR019C [Seq_5046] and YFL018C [Seq_5119] and YMR189W [Seq_1684] | -
glycine-cleavage complex (lipoamide) | H+ + L-glycine + lipoamide -> CO2 + S(8)-aminomethyldihydrolipoamide | mitochondrion | 1.4.4.2, 1.8.1.4, 2.1.2.10 | YAL044C [Seq_3000] and YDR019C [Seq_5046] and YFL018C [Seq_5119] and YMR189W [Seq_1684] | -
glycine-cleavage system (lipoamide) | S(8)-aminomethyldihydrolipoamide + THF -> 5,10-methylenetetrahydrofolate + ammonium + dihydrolipoamide | mitochondrion | 1.4.4.2, 1.8.1.4, 2.1.2.10 | YAL044C [Seq_3000] and YDR019C [Seq_5046] and YFL018C [Seq_5119] and YMR189W [Seq_1684] | -
glycine-cleavage complex (lipoamide) | dihydrolipoamide + NAD -> H+ + lipoamide + NADH | mitochondrion | 1.2.4.2, 1.4.4.2, 1.8.1.4, 2.1.2.10, 2.3.1.61 | (YAL044C [Seq_3000] and YDR019C [Seq_5046] and YFL018C [Seq_5119] and YMR189W [Seq_1684]) or (YDR148C [Seq_3016] and YFL018C [Seq_5119] and YIL125W [Seq_4922]) | -
oxoglutarate dehydrogenase (lipoamide) | 2-oxoglutarate + H+ + lipoamide -> CO2 + S(8)-succinyldihydrolipoamide | mitochondrion | 1.2.4.2, 1.8.1.4, 2.3.1.61 | YDR148C [Seq_3016] and YFL018C [Seq_5119] and YIL125W [Seq_4922] | 10224250
oxoglutarate dehydrogenase (dihydrolipoamide S-succinyltransferase) | CoA + S(8)-succinyldihydrolipoamide -> dihydrolipoamide + succinyl-CoA | mitochondrion | 1.2.4.2, 1.8.1.4, 2.3.1.61 | YDR148C [Seq_3016] and YFL018C [Seq_5119] and YIL125W [Seq_4922] | 2178788
glycine-cleavage complex (lipoylprotein) | H+ + L-glycine + lipoylprotein -> CO2 + S(8)-aminomethyldihydrolipoylprotein | mitochondrion | 1.4.4.2, 1.8.1.4, 2.1.2.10 | YAL044C [Seq_3000] and YDR019C [Seq_5046] and YFL018C [Seq_5119] and YMR189W [Seq_1684] | -
glycine-cleavage complex (lipoylprotein) | S(8)-aminomethyldihydrolipoylprotein + THF -> 5,10-methylenetetrahydrofolate + ammonium + dihydrolipoylprotein | mitochondrion | 1.4.4.2, 1.8.1.4, 2.1.2.10 | YAL044C [Seq_3000] and YDR019C [Seq_5046] and YFL018C [Seq_5119] and YMR189W [Seq_1684] | -
glycine-cleavage complex (lipoylprotein) | dihydrolipoylprotein + NAD -> H+ + lipoylprotein + NADH | mitochondrion | 1.4.4.2, 1.8.1.4, 2.1.2.10 | YAL044C [Seq_3000] and YDR019C [Seq_5046] and YFL018C [Seq_5119] and YMR189W [Seq_1684] | -
L-allo-threonine aldolase | L-allothreonine -> acetaldehyde + L-glycine | cytoplasm | 4.1.2.48 | YEL046C [Seq_288] or YEL046C [Seq_4744] | 9151955
L-threonine deaminase | L-threonine -> 2-oxobutanoate + ammonium | mitochondrion | 4.3.1.19 | YER086W [Seq_5343] | 3289762
phosphoglycerate dehydrogenase | 3-phosphonato-D-glycerate(3-) + NAD -> 3-phospho-hydroxypyruvate + H+ + NADH | cytoplasm | 1.1.1.399, 1.1.1.95 | YIL074C [Seq_2885] | 12525494
phosphoserine transaminase | 3-phospho-hydroxypyruvate + L-glutamate -> 2-oxoglutarate + 3-phospho-serine | cytoplasm | 2.6.1.52 | YOR184W [Seq_2669] | 8017107
phosphoserine phosphatase (L-serine) | 3-phospho-serine + H2O -> L-serine + phosphate | cytoplasm | 3.1.3.3 | YGR208W [Seq_5126] | 1326413
cystathionine beta-synthase | L-homocysteine + L-serine -> H2O + L-cystathionine | cytoplasm | 4.2.1.22 | YGR155W [Seq_4460] | 10766767
cystathionine g-lyase | H2O + L-cystathionine -> 2-oxobutanoate + ammonium + L-cysteine | cytoplasm | 4.4.1.1 | YAL012W [Seq_878] | 1577698
O-succinylhomoserine lyase (L-cysteine) | L-cysteine + O-succinyl-L-homoserine <-> H+ + L-cystathionine + succinate | cytoplasm | 4.4.1.1 | YML082W [Seq_2985] or YAL012W [Seq_878] | 8511969
L-serine deaminase | L-serine -> ammonium + pyruvate | cytoplasm | 4.3.1.17, 4.3.1.19 | YCL064C [Seq_4516] or YCL064C [Seq_5112] | 2194168
tryptophan synthase (indoleglycerol phosphate) | 1-C-(indol-3-yl)glycerol 3-phosphate + L-serine -> glyceraldehyde 3-phosphate + H2O + L-tryptophan | cytoplasm | 4.2.1.20 | YGL026C [Seq_571] | 6342605
phosphoglycerate mutase | 3-phosphonato-D-glycerate(3-) <-> 2-phospho-D-glyceric acid | cytoplasm | 5.4.2.11 | YOR283W [Seq_1662] or YKL152C [Seq_4962] | 3033435
tetrahydrofolate aminomethyltransferase | 5,10-methenyl-THF + H2O -> 5-formyltetrahydrofolic acid + H+ | mitochondrion | 1.4.4.2, 1.8.1.4, 2.1.2.10 | YAL044C [Seq_3000] and YDR019C [Seq_5046] and YFL018C [Seq_5119] and YMR189W [Seq_1684] | -
sedoheptulose bisphosphatase | sedoheptulose 1,7-bisphosphate -> phosphate + sedoheptulose 7-phosphate | cytoplasm | 3.1.3.37 | YKR043C [Seq_1778] | 21663798, 22672422
PS synthase (1-16:0, 2-16:1), ER membrane | CDP-diacylglycerol (1-16:0, 2-16:1) + L-serine -> H+ + CMP + phosphatidyl-L-serine (1-16:0, 2-16:1) | endoplasmic reticulum membrane | 2.7.8.8 | YER026C [Seq_3269] | 22345606
PS synthase (1-16:1, 2-16:1), ER membrane | CDP-diacylglycerol (1-16:1, 2-16:1) + L-serine -> H+ + CMP + phosphatidyl-L-serine (1-16:1, 2-16:1) | endoplasmic reticulum membrane | 2.7.8.8 | YER026C [Seq_3269] | 22345606
PS synthase (1-18:0, 2-16:1), ER membrane | CDP-diacylglycerol (1-18:0, 2-16:1) + L-serine -> H+ + CMP + phosphatidyl-L-serine (1-18:0, 2-16:1) | endoplasmic reticulum membrane | 2.7.8.8 | YER026C [Seq_3269] | 22345606
PS synthase (1-18:1, 2-16:1), ER membrane | CDP-diacylglycerol (1-18:1, 2-16:1) + L-serine -> H+ + CMP + phosphatidyl-L-serine (1-18:1, 2-16:1) | endoplasmic reticulum membrane | 2.7.8.8 | YER026C [Seq_3269] | 22345606
PS synthase (1-16:0, 2-18:1), ER membrane | CDP-diacylglycerol (1-16:0, 2-18:1) + L-serine -> H+ + CMP + phosphatidyl-L-serine (1-16:0, 2-18:1) | endoplasmic reticulum membrane | 2.7.8.8 | YER026C [Seq_3269] | 22345606
PS synthase (1-16:1, 2-18:1), ER membrane | CDP-diacylglycerol (1-16:1, 2-18:1) + L-serine -> H+ + CMP + phosphatidyl-L-serine (1-16:1, 2-18:1) | endoplasmic reticulum membrane | 2.7.8.8 | YER026C [Seq_3269] | 22345606
PS synthase (1-18:0, 2-18:1), ER membrane | CDP-diacylglycerol (1-18:0, 2-18:1) + L-serine -> H+ + CMP + phosphatidyl-L-serine (1-18:0, 2-18:1) | endoplasmic reticulum membrane | 2.7.8.8 | YER026C [Seq_3269] | 22345606
PS synthase (1-18:1, 2-18:1), ER membrane | CDP-diacylglycerol (1-18:1, 2-18:1) + L-serine -> H+ + CMP + phosphatidyl-L-serine (1-18:1, 2-18:1) | endoplasmic reticulum membrane | 2.7.8.8 | YER026C [Seq_3269] | 22345606

Genes: YCR053W, YDR232W, YFL030W, YER052C, YDR158W, YGR155W, YAL012W, YKL152C, YAL044C, YDR019C, YFL018C, YMR189W, YBR263W, YDR148C, YIL125W, YJR139C, YHR025W, YEL046C, YMR226C, YCL064C, YER086W, YML082W, YIL074C, YOR283W, YGR208W, YOR184W, YGL026C, YKR043C, YER026C

Subsystem: Glycine, serine and threonine metabolism